SCAP: pathway-derived functional interactions
Reactome functional interaction network. Organism: Homo sapiens.

SCAP acts on and is acted on by [activation, catalysis] MBTPS1.
SCAP is functionally linked, without direction, to [same complex, shared input] INSIG1, INSIG2, SAR1B, SEC23A, SEC24A, SEC24B, SEC24C, SEC24D.
SCAP is functionally linked, without direction, to [same complex] SREBF1, SREBF2.